Organism: Roseiflexus sp. (strain RS-1)

Member: Cyclic pyranopterin monophosphate synthase, gene moaC (RoseRS_0543), UniProt A5UQR2, EC 4.6.1.17
  (8S)-3',8-cyclo-7,8-dihydroguanosine 5'-triphosphate = cyclic pyranopterin phosphate + diphosphate [RHEA:49580]
  Evidence for the pathway: by sequence model

Pathway: molybdopterin biosynthesis (cofactor biosynthesis) in Roseiflexus sp. (strain RS-1).
